# ARR10 regulon

Organism: Arabidopsis thaliana
Source: ATRM (Arabidopsis Transcriptional Regulatory Map)

Activated targets (1):
- ARR6 (AT5G62920), response regulator 6: PMID 11842139, 12417700

Regulator gene: AT4G31920, response regulator 10
